MNXR110225: trans-2-methyl-5-isopropylhexa-2,5-dienal dehydrogenase

Reaction: NADH (MNXM10) + H(+) (MNXM1) + trans-2,6-dimethyl-5-methylenehept-2-enoic acid (MNXM739156) = (2E)-5-isopropyl-2-methylhexa-2,5-dienal (MNXM13081) + NAD(+) (MNXM8) + H2O (WATER)
Mass and charge balanced.
Compounds:
- NADH (MNXM10; chebi:57945), C21H27N7O14P2, charge -2, SMILES NC(=O)C1=CN([C@@H]2O[C@H](COP(=O)([O-])OP(=O)([O-])OC[C@H]3O[C@@H](N4C=NC5=C4N=CN=C5N)[C@H](O)[C@@H]3O)[C@@H](O)[C@H]2O)C=CC1
- H(+) (MNXM1; mnx:PROTON), H, charge 1, SMILES [H+]
- trans-2,6-dimethyl-5-methylenehept-2-enoic acid (MNXM739156; chebi:27050), C10H16O2, charge 0, SMILES C=C(C/C=C(\C)C(=O)O)C(C)C
- (2E)-5-isopropyl-2-methylhexa-2,5-dienal (MNXM13081; chebi:27049), C10H16O, charge 0, SMILES C=C(C/C=C(\C)C=O)C(C)C
- NAD(+) (MNXM8; chebi:57540), C21H26N7O14P2, charge -1, SMILES NC(=O)C1=CC=C[N+]([C@@H]2O[C@H](COP(=O)([O-])OP(=O)([O-])OC[C@H]3O[C@@H](N4C=NC5=C4N=CN=C5N)[C@H](O)[C@@H]3O)[C@@H](O)[C@H]2O)=C1
- H2O (WATER; mnx:WATER), H2O, charge 0, SMILES [H]O[H]
EC numbers: 1.2.1.-

The same reaction in each source database:
- KEGG R06408 (trans-2-methyl-5-isopropylhexa-2,5-dienal dehydrogenase): trans-2-Methyl-5-isopropylhexa-2,5-dienal + NAD+ + H2O <=> trans-2-Methyl-5-isopropylhexa-2,5-dienoic acid + NADH + H+
- ModelSEED rxn04271 (trans-2-Methyl-5-isopropylhexa-2,5-dienal dehydrogenase; R06408): H2O + NAD + trans-2-Methyl-5-isopropylhexa-2,5-dienal = NADH + 2 H+ + trans-2-Methyl-5-isopropylhexa-2,5-dienoic acid
